A biochemical reaction

## Equation
Glycodeoxycholate + H2O <=> Deoxycholic acid + Glycine

## Compounds
  H2O (C00001, H2O)
  Glycine (C00037, C2H5NO2)
  Deoxycholic acid (C04483, C24H40O4)
  Glycodeoxycholate (C05464, C26H43NO5)

## Substrate-product pairs
  Deoxycholic acid / Glycodeoxycholate (RC00090)
  Glycine / Glycodeoxycholate (RC00096)

This reaction is glycodeoxycholate amidohydrolase.
KEGG reaction R04486

## Enzymes
  choloylglycine hydrolase (EC 3.5.1.24)

## Orthologs
  choloylglycine hydrolase (cbh, bsh, K01442)
